Relations of Homo sapiens AGPAT4 in Recon X, through Pathway Commons
Pathway Commons derived these pairs by rule from the database's reactions. Any PMIDs belong to those reactions, and may not test the pair.

AGPAT4 catalyses a step that follows the step catalysed by ACAA2 [PMID 6361812, 8132483, 14598172, 20195903, 20490924]; ACADM [PMID 6361812, 8132483, 14598172, 20195903, 20490924]; ACSM1 [PMID 3297476, 6361812, 8132483, 11470804, 14598172]; BBOX1 [PMID 6361812, 8132483, 9753662, 14598172]; CPT1A [PMID 44, 3955080, 6361812, 7551818, 7977144, 8132483 and 31 more]; CPT1B [PMID 44, 3955080, 6361812, 7551818, 7977144, 8132483 and 31 more]; CPT1C [PMID 44, 3955080, 6361812, 7551818, 7977144, 8132483 and 31 more]; CPT2 [PMID 44, 3955080, 6361812, 7551818, 7977144, 8132483 and 31 more]; ECHS1 [PMID 6361812, 8132483, 14598172, 20195903, 20490924]; HADH [PMID 6361812, 8132483, 14598172, 20195903, 20490924]; IDH1 [PMID 1735445, 1988962, 2355017, 6361812, 7892212, 8132483 and 1 more]; IDH2 [PMID 1735445, 1988962, 2355017, 6361812, 7892212, 8132483 and 1 more]; SLC22A5 [PMID 6361812, 8132483, 9933568, 12827517, 12883891, 14598172]; SLC25A20 [PMID 6361812, 8132483, 14598172]; SLC27A4 [PMID 9, 2009, 10518211, 12856180, 20086080].
AGPAT4 catalyses a step that precedes the step catalysed by AACS [PMID 7061490, 9212163, 9461603, 10843999, 12623130, 15367102 and 10 more]; ACAT2 [PMID 15733928]; ACLY [PMID 1371749, 2295639, 9212163, 9461603, 15367102, 16495223 and 14 more]; ACOT12 [PMID 238571, 2901103, 10843999, 14086739]; ACOT6 [PMID 9153233, 10092594, 10578051, 10817395, 10944470, 11013297 and 4 more]; ACP2 [PMID 3741411, 6884990, 10884298, 12239217, 12543708, 15026425]; ACP3 [PMID 3741411, 6884990, 10884298, 12239217, 12543708, 15026425]; ACP5 [PMID 3741411, 6884990, 10884298, 12239217, 12543708, 15026425]; ACP6 [PMID 3741411, 6884990, 10884298, 12239217, 12543708, 15026425]; ACSBG2 [PMID 9212163, 9461603, 10954726, 12975357, 15367102, 16371355 and 10 more]; ACSL1 [PMID 1531127, 9212163, 9461603, 10548543, 15292367, 15367102 and 10 more]; ACSL3 [PMID 1531127, 9212163, 9461603, 10548543, 11889465, 12525535 and 14 more]; ACSL4 [PMID 9212163, 9461603, 11889465, 12525535, 15292367, 15367102 and 10 more]; ACSL5 [PMID 1531127, 9212163, 9461603, 10548543, 15367102, 16495223 and 9 more]; ACSS2 [PMID 9212163, 9461603, 10843999, 12623130, 15367102, 16495223 and 7 more]; ALDH1A3 [PMID 6884990, 12810727]; ALDH3A1 [PMID 6884990, 12810727]; ALDH3B1 [PMID 6884990, 12810727]; ALDH3B2 [PMID 6884990, 12810727]; ALPG [PMID 3741411, 6884990, 10884298, 12239217, 12543708, 15026425]; ALPI [PMID 3741411, 6884990, 10884298, 12239217, 12543708, 15026425]; ALPL [PMID 3741411, 6884990, 10884298, 12239217, 12543708, 15026425]; ALPP [PMID 3741411, 6884990, 10884298, 12239217, 12543708, 15026425]; BAAT [PMID 9153233, 10092594, 10578051, 10817395, 10884298, 10944470 and 6 more]; CDS1 [PMID 3718705, 9115637, 9212163, 9407135, 9461603, 15367102 and 8 more].
AGPAT4 catalyses a step that precedes the step catalysed by CHAT [PMID 10861222]; CPT1A [PMID 44, 3955080, 6361812, 7551818, 7977144, 8132483 and 32 more]; CPT1B [PMID 44, 3955080, 6361812, 7551818, 7977144, 8132483 and 32 more]; CPT1C [PMID 44, 3955080, 6361812, 7551818, 7977144, 8132483 and 31 more]; CPT2 [PMID 44, 1528846, 3955080, 6361812, 7551818, 7977144 and 32 more]; CRAT [PMID 3759988, 6361812, 8132483, 11257506, 14598172]; DGKA; DGKB; DGKD; DGKG; DGKH; DGKI; DGKQ; DGKZ; ENPP1 [PMID 3741411, 6884990, 10884298, 12239217, 12543708, 15026425]; FASN [PMID 11756679, 15507492]; GLYCTK [PMID 4561013, 12815048]; GPD2 [PMID 1924964, 2009071, 2884217, 7341659, 10843999]; IDH1 [PMID 1735445, 1988962, 2355017, 6361812, 7892212]; IDH2 [PMID 1735445, 1988962, 2355017, 6361812, 7892212]; LEFTY1 [PMID 438652, 6173037, 10749848, 10884298, 15026425]; NUDT12 [PMID 3741411, 6884990, 10884298, 12239217, 12543708, 15026425]; PLD2 [PMID 3135804, 11182251]; PLPP1; PLPP2.
AGPAT4 catalyses a step that precedes the step catalysed by PLPP3; PYCR1 [PMID 438652, 6173037, 10749848, 10884298, 15026425]; PYCR2 [PMID 438652, 6173037, 10749848, 10884298, 15026425]; PYCR3 [PMID 438652, 6173037, 10749848, 10884298, 15026425]; SLC25A16 [PMID 9212163, 9461603, 11158296, 14598172, 15367102, 16495223 and 9 more]; SLC25A20 [PMID 6361812, 8132483, 14598172]; SLC27A2 [PMID 9212163, 9461603, 10198260, 10479480, 10749848, 11591435 and 16 more]; SLC27A3 [PMID 16357361, 16868315, 17495600, 17901542]; SLC27A4 [PMID 9, 2009, 10518211, 12856180, 15653672, 16357361 and 4 more]; SLC27A5 [PMID 9212163, 9461603, 10479480, 10749848, 11980911, 15367102 and 12 more]; SLC27A6 [PMID 16357361, 16868315, 17495600, 17901542]; SPR [PMID 1735445, 1988962, 2355017, 6361812, 7892212, 8132483 and 1 more].
AGPAT4 controls consumption of 1-octadec-9-enoylglycero-3-phosphate.
AGPAT4 controls production of coenzyme A(4-) [PMID 9212163, 9461603, 15367102, 16495223, 16620771, 16704971 and 5 more]; phosphatidate(2-) [PMID 9212163, 9461603, 15367102, 16495223, 16620771, 16704971 and 5 more].
AGPAT4 controls transport of the chemical (R)-carnitine [PMID 6361812, 8132483, 14598172]; butyryl-CoA(4-) [PMID 6361812, 8132483, 14598172].